Biosynthesis pathway of sesquiterpene lactones in chicory
Metabolome and Transcriptome Profiling of Chicory Roots Provide Insights Into Laticifer Development and Specialized Metabolism. Khabat Vahabi, et al. Physiol Plant. 2026 Feb 08;178(1). PMC12884033, F1

Biosynthesis pathway of sesquiterpene lactones in chicory. The known enzymatic steps are abbreviated as follows: COS: Costunolide synthase; GAS: Germacrene A synthase; GAO: Germacrene A oxidase; KS: Kauniolide synthase; LS: Lactucin synthase; FPP: Farnesyl diphosphate
